ATF1: innate immunity interactions
Curated in InnateDB. Organism: Homo sapiens.

ATF1 physically associates with KIR2DL4 promoter (physical association; KIR2DL4 DNA). electrophoretic mobility supershift assay, natural killer cell, acute lymphoblastic leukemia cell line, PMID 22467658
ATF1 physically associates with KIR3DL1 promoter (physical association). electrophoretic mobility supershift assay, natural killer cell, acute lymphoblastic leukemia cell line, PMID 16818466
ATF1 physically associates with the YWHAZ gene (physical association). chromatin immunoprecipitation assay, epithelial cell, uterine cervix, PMID 24690670
ATF1 physically associates with the YWHAZ gene (physical association). electrophoretic mobility supershift assay, PMID 24690670
ATF1 physically associates with the YWHAZ gene (physical association). pull down, PMID 24690670